# hsa-miR-622
Type: microRNA
Organism: Homo sapiens
Identifier: URS000075E944_9606

Targets:
hsa-miR-622 (microRNA) represses the expression of CXCR4 by post transcriptional regulation. PMID 30851425